# Car-Jam3 complex

Organism: Mus musculus
Source: CORUM
Purification: coimmunoprecipitation
Reference: PMID 16410001

Subunits (2):
- Jam3 (junction adhesion molecule 3): Junctional adhesion molecule C
- Cxadr (coxsackie virus and adenovirus receptor): Coxsackievirus and adenovirus receptor homolog 

Functions: protein binding; germ cell development
